Mineral Oil
Mus musculus, Comparative Toxicogenomics Database, MeSH D008899

Mineral Oil results in increased expression of:
- Dcaf8l (PMID 1490358)
